EC 2.5.1.41: phosphoglycerol geranylgeranyltransferase (BRENDA)
Reaction: geranylgeranyl diphosphate + sn-glycerol 1-phosphate = diphosphate + 3-(O-geranylgeranyl)-sn-glycerol 1-phosphate
Class: Transferases > Transferring alkyl or aryl groups, other than methyl groups > Transferring alkyl or aryl groups, other than methyl groups (only sub-subclass identified to date)
Synonyms: ((S)-GGGP) synthase, (S)-3-O-geranylgeranylglyceryl phosphate synthase, (S)-3-O-geranylgeranylglycerylphosphate, geranylgeranyl diphosphate:sn-3-O-(geranylgeranyl)glycerol 1-phosphate geranylgeranyltransferase, geranylgeranyl-transferase, geranylgeranylglycerol-phosphate geranylgeranyltransferase, geranylgeranylglyceryl phosphate synthase, geranylgeranyltransferase II, geranylgeranyltransferase, geranylgeranyloxyglycerol phosphate, GGGP synthase, GGGPS, glycerol phosphate feranylgeranyltransferase, prenyltransferase
BRENDA pathways: lipid metabolism
KEGG pathways: Biosynthesis of secondary metabolites; Glycerophospholipid metabolism
MetaCyc pathways: C20,20 CDP-archaeol biosynthesis

Protein in Thermoplasma acidophilum: studied in [Nemoto 2003]; Ta0995 (Q9HJH3) [Nemoto 2019]
Substrates and products in Thermoplasma acidophilum: geranylgeranyl diphosphate + sn-glycerol 1-phosphate -> ? [Nemoto 2003]
Metals and ions in Thermoplasma acidophilum: Mg2+ (optimal concentration 5-10 mM) [Nemoto 2003]
Activators (+) in Thermoplasma acidophilum: Triton X-100 (required for enzymatic activity, optimal concentration: 0.01%) [Nemoto 2003]
Inhibitors (-) in Thermoplasma acidophilum: EDTA [Nemoto 2003]
KM in Thermoplasma acidophilum: 0.000075 mM for geranylgeranyl diphosphate [Nemoto 2003]; 0.0212 mM for sn-glycerol 1-phosphate [Nemoto 2003]
Subunits in Thermoplasma acidophilum: homodimer (gel filtration, 2 * 27000) [Nemoto 2003]
Molecular weight in Thermoplasma acidophilum: 27000 Da (SDS-PAGE) [Nemoto 2003]; 50000 Da (gel filtration) [Nemoto 2003]
pH optimum in Thermoplasma acidophilum: 7 (assay at and optimal pH) [Nemoto 2003]
Temperature optimum in Thermoplasma acidophilum: 55 °C (assay at and optimal temperature) [Nemoto 2003]
Crystal structure in Thermoplasma acidophilum: sitting-drop vapor-diffusion method at 20°C, crystal structure of the enzyme in complex with substrate sn-glycerol-1-phosphate is determined at 2.35 A resolution [Nemoto 2019]
Cloning in Thermoplasma acidophilum: recombinantly expressed in Escherichia coli [Nemoto 2003]; expression in Escherichia coli [Nemoto 2019]
Purification in Thermoplasma acidophilum: using DEAE-cellulose column chromatography, NH4SO4 precipitation, Phenyl-650S and Resourse Q columns, Mini Q column and Superdex 200 HR 10/30 column [Nemoto 2003]
Names used in Thermoplasma acidophilum: geranylgeranylglyceryl phosphate synthase [Nemoto 2003]; GGGP synthase [Nemoto 2003]; (S)-3-O-geranylgeranylglyceryl phosphate synthase [Nemoto 2019]; GGGPS [Nemoto 2019]

Protein in Methanothermobacter thermautotrophicus: studied in [Zhang 1990, Chen 1993]
Natural substrates and products in Methanothermobacter thermautotrophicus: probably involved in the biosynthesis of membrane lipids in archaebacteriae [Zhang 1990]
Substrates and products in Methanothermobacter thermautotrophicus: geranylgeranyl diphosphate + sn-glyceryl phosphate -> diphosphate + sn-3-O-(geranylgeranyl)glyceryl 1-phosphate [Zhang 1990]; geranylgeranyl diphosphate + sn-glycerol 1-phosphate -> diphosphate + 3-O-(geranylgeranyl)glyceryl 1-phosphate [Chen 1993]
Metals and ions in Methanothermobacter thermautotrophicus: Mg2+ (required for optimal activity) [Chen 1993]
KM in Methanothermobacter thermautotrophicus: 0.0041 mM for geranylgeranyl diphosphate (Vmax: 0.004 mmol/min/mg) [Chen 1993]; 0.041 mM for sn-glycerol 1-phosphate [Chen 1993]
Localisation in Methanothermobacter thermautotrophicus: membrane [Zhang 1990]
Source tissue in Methanothermobacter thermautotrophicus: cell culture (from an early stationary phase culture) [Zhang 1990]
Molecular weight in Methanothermobacter thermautotrophicus: 29000 Da (native SDS-PAGE) [Chen 1993]
pH optimum in Methanothermobacter thermautotrophicus: 7 (assay at) [Chen 1993]
pH range in Methanothermobacter thermautotrophicus: 6-7.5 [Chen 1993]
Temperature optimum in Methanothermobacter thermautotrophicus: 60 °C (assay at) [Chen 1993]
Temperature range in Methanothermobacter thermautotrophicus: 50-65 °C (maximal activity) [Chen 1993]
Purification in Methanothermobacter thermautotrophicus: using ammonium sulfate precipitation, four chromatographic steps (DE52, Q-Sepharose, phenyl-Superose, and Protein Pak) [Chen 1993]
Names used in Methanothermobacter thermautotrophicus: ((S)-GGGP) synthase [Chen 1993]; (S)-3-O-geranylgeranylglycerylphosphate [Chen 1993]; GGGP synthase [Chen 1993]

Protein in Archaeoglobus fulgidus: studied in [Payandeh 2006]
Substrates and products in Archaeoglobus fulgidus: geranylgeranyl diphosphate + sn-glyceryl phosphate -> diphosphate + sn-3-O-(geranylgeranyl)glyceryl 1-phosphate [Payandeh 2006]
Subunits in Archaeoglobus fulgidus: dimer (x-ray crystallography) [Payandeh 2006]
Crystal structure in Archaeoglobus fulgidus: hanging drop vapour diffusion method using 100 mM citrate, pH 6.0, 10 mM MgCl2, 4-10% polyethylene glycol 4000 [Payandeh 2006]
Cloning in Archaeoglobus fulgidus: expressed in Escherichia coli BL21(DE3) cells [Payandeh 2006]
Purification in Archaeoglobus fulgidus: Superdex 200 gel filtration and nickel column chromatography [Payandeh 2006]
Names used in Archaeoglobus fulgidus: (S)-3-O-geranylgeranylglyceryl phosphate synthase [Payandeh 2006]; GGGPS [Payandeh 2006]

Protein in Thaumarchaeota: studied in [Villanueva 2015]
Natural substrates and products in Thaumarchaeota: geranylgeranyl diphosphate + sn-glycerol 1-phosphate -> diphosphate + 3-(O-geranylgeranyl)-sn-glycerol 1-phosphate [Villanueva 2015]
Function in Thaumarchaeota: evolution (diversity of thaumarchaeotal GGGP synthases in the marine water column, phylogenetic analysis and tree and correlation to the classification of shallow and deep water clusters, overview. Differences in isoprenoid glycerol dialkyl glycerol tetraethers distributions from subsurface to deep waters that may be explained by differences in the GGGP synthase, suggesting a genetic control on isoprenoid glycerol dialkyl glycerol tetraethers distribution. Diversity of archaeal GGGP synthases, overview) [Villanueva 2015]; metabolism (key enzyme of the thaumarchaeotal lipid biosynthetic pathway) [Villanueva 2015]; physiological function (the key enzyme catalyses the formation of an ether bond between isoprenyl diphosphate and glycerol-1-phosphate to form 3-(O-geranylgeranyl)-sn-glycerol 1-phosphate, and is the first committed step towards ether membrane lipid synthesis) [Villanueva 2015]
Cloning in Thaumarchaeota: diversity of thaumarchaeotal GGGP synthases in the marine water column, phylogenetic analysis and tree and correlation to the classification of shallow and deep water clusters, overview [Villanueva 2015]
Names used in Thaumarchaeota: geranylgeranylglyceryl phosphate synthase [Villanueva 2015]; GGGP synthase [Villanueva 2015]

Protein in Thermoplasma volcanium: TV0745 (Q97AR4) [Blank 2020]
Natural substrates and products in Thermoplasma volcanium: geranylgeranyl diphosphate + sn-glycerol 1-phosphate -> diphosphate + 3-(O-geranylgeranyl)-sn-glycerol 1-phosphate (first committed step in the biosynthetic pathway of glycerol dibiphytanyl glycerol tetraethers, the membrane lipids of the thermophilic and acidophilic euryarchaeota) [Blank 2020]
Substrates and products in Thermoplasma volcanium: geranylgeranyl diphosphate + sn-glycerol 1-phosphate -> diphosphate + 3-(O-geranylgeranyl)-sn-glycerol 1-phosphate [Blank 2020]
Function in Thermoplasma volcanium: metabolism (first committed step in the biosynthetic pathway of glycerol dibiphytanyl glycerol tetraethers, the membrane lipids of the thermophilic and acidophilic euryarchaeota) [Blank 2020]
Subunits in Thermoplasma volcanium: dimer [Blank 2020]
Crystal structure in Thermoplasma volcanium: hanging-drop vapor diffusion method. 1.72 A resolution crystal structure of the enzyme in complex with glycerol and sulfate [Blank 2020]
Cloning in Thermoplasma volcanium: expression in Escherichia coli BL21(DE3) cells [Blank 2020]
Names used in Thermoplasma volcanium: GGGPS [Blank 2020]

Protein in Methanothermobacter thermautotrophicus Marburg / DSM 2133: studied in [Zhang 1990]
Natural substrates and products in Methanothermobacter thermautotrophicus Marburg / DSM 2133: probably involved in the biosynthesis of membrane lipids in archaebacteriae [Zhang 1990]
Substrates and products in Methanothermobacter thermautotrophicus Marburg / DSM 2133: geranylgeranyl diphosphate + sn-glyceryl phosphate -> diphosphate + sn-3-O-(geranylgeranyl)glyceryl 1-phosphate [Zhang 1990]

Protein in Thermoplasma volcanium ATCC 51530: TV0745 (Q97AR4) [Blank 2020]
Natural substrates and products in Thermoplasma volcanium ATCC 51530: geranylgeranyl diphosphate + sn-glycerol 1-phosphate -> diphosphate + 3-(O-geranylgeranyl)-sn-glycerol 1-phosphate (first committed step in the biosynthetic pathway of glycerol dibiphytanyl glycerol tetraethers, the membrane lipids of the thermophilic and acidophilic euryarchaeota) [Blank 2020]
Substrates and products in Thermoplasma volcanium ATCC 51530: geranylgeranyl diphosphate + sn-glycerol 1-phosphate -> diphosphate + 3-(O-geranylgeranyl)-sn-glycerol 1-phosphate [Blank 2020]

Protein in Thermoplasma acidophilum ATCC 25905: Ta0995 (Q9HJH3) [Nemoto 2019]

References:
[Zhang 1990] Zhang, D.L.; Daniels, L.; Poulter, C.D. Biosynthesis of archaebacterial membranes. Formation of isoprene ethers by a prenyl transfer reaction (1990), J. Am. Chem. Soc., 112, 1264-1265.
[Payandeh 2006] Payandeh, J.; Fujihashi, M.; Gillon, W.; Pai, E.F. The crystal structure of (S)-3-O-geranylgeranylglyceryl phosphate synthase reveals an ancient fold for an ancient enzyme (2006), J. Biol. Chem., 281, 6070-6078.
[Nemoto 2003] Nemoto, N.; Oshima, T.; Yamagishi, A. Purification and characterization of geranylgeranylglyceryl phosphate synthase from a thermoacidophilic archaeon, Thermoplasma acidophilum (2003), J. Biochem., 133, 651-657.
[Chen 1993] Chen, A.; Zhang, D.; Poulter, C. (S)-geranylgeranylglyceryl phosphate synthase. Purification and characterization of the first pathway-specific enzyme in archaebacterial membrane lipid biosynthesis (1993), J. Biol. Chem., 268, 21701-21705.
[Villanueva 2015] Villanueva, L.; Schouten, S.; Sinninghe Damste, J.S. Depth-related distribution of a key gene of the tetraether lipid biosynthetic pathway in marine Thaumarchaeota (2015), Environ. Microbiol., 17, 3527-3539.
[Blank 2020] Blank, P.N.; Barnett, A.A.; Ronnebaum, T.A.; Alderfer, K.E.; Gillott, B.N.; Christianson, D.W.; Himmelberger, J.A. Structural studies of geranylgeranylglyceryl phosphate synthase, a prenyltransferase found in thermophilic Euryarchaeota (2020), Acta Crystallogr. Sect. D, 76, 542-557 .
[Nemoto 2019] Nemoto, N.; Miyazono, K.I.; Tanokura, M.; Yamagishi, A. Crystal structure of (S)-3-O-geranylgeranylglyceryl phosphate synthase from Thermoplasma acidophilum in complex with the substrate sn-glycerol 1-phosphate (2019), Acta Crystallogr. Sect. F, 75, 470-479 .